Pathway figure: Endogenous and Exogenous Regulatory Signaling in the Secretory Pathway: Role of Golgi Signaling Molecules in Cancer
Paper: Endogenous and Exogenous Regulatory Signaling in the Secretory Pathway: Role of Golgi Signaling Molecules in Cancer. Simona Del Giudice, et al. Front Cell Dev Biol. 2022;10:833663. PMC8984190, F2
Possible Homo sapiens genes, matched automatically to the figure's text: SRC, PKD2, CDC42, GPRC5A, GOLPH3, PKD1

Caption: Golgi proteins roles in tumor dissemination and invasion. Golgi proteins are involved in multiple processes linked to tumor aggressiveness, such as the secretion of MMPs, cell migration and regulation of apico-basal polarity, and their roles have been assessed in different tumors. This picture summarizes the different Golgi signaling proteins involved in regulating specific MMPs secretion, the Golgi-localized proteins that are part of the CDC-42 complex for directed cell migration, and finally the PKD signaling pathway that promotes the maintenance of apico-basal polarity.
